Drug: Tilmacoxib (JAN/USAN/INN)
KEGG drug D01974

Properties:
- Formula: C16H19FN2O3S
- Exact mass: 338.11
- Mol weight: 338.3971

Efficacy:
- Anti-inflammatory, COX-2 inhibitor

Targets:
- PTGS2 (COX2)

Pathways of the targets:
- Arachidonic acid metabolism (hsa00590)

Class:
- Anti-inflammatory
- DG01504  Nonsteroidal anti-inflammatory drug (NSAID)
- DG01922  Selective COX2 inhibitor
- DG01907  Anti-inflammatory drug, coxibs

Classification:
- Drug groups > Anti-inflammatory > DG01504  Nonsteroidal anti-inflammatory drug (NSAID) > DG01922  Selective COX2 inhibitor > DG01907  Anti-inflammatory drug, coxibs
- Target-based classification of drugs > Enzymes > Oxidoreductases (EC1) > Prostaglandin synthase > PTGS2 (COX2)

Comment:
- Coxibs
- Treatment of osteoarthritis and rheumatoid arthritis

Cross-references:
- CAS: 180200-68-4
- PubChem: 7849036
- ChEBI: 73041
- LigandBox: D01974
